Curated model of A. baumannii AYE (BioModels MODEL2406250007): Starch and sucrose metabolism
Organism: Acinetobacter baumannii AYE
3 reactions and 2 genes.

reaction | equation | compartment | EC | gene rule | PMID
Trehalose-6-phosphate hydrolase | H2O + Alpha,alpha'-Trehalose 6-phosphate -> D-Glucose 6-phosphate + D-Glucose | cytosol | 3.2.1.93, 3.2.1.122 | - | -
Alpha,alpha-trehalose-phosphate synthase (UDP-forming) | D-Glucose 6-phosphate + UDPglucose <-> H+ + Alpha,alpha'-Trehalose 6-phosphate + UDP | cytosol | 2.4.1.15 | ABAYE_RS14990 | -
Trehalose-phosphatase | H2O + Alpha,alpha'-Trehalose 6-phosphate -> Phosphate + Trehalose | cytosol | 3.1.3.12 | ABAYE_RS14985 | -

Genes: ABAYE_RS14990, ABAYE_RS14985